L-lysine biosynthesis via DAP pathway in Maridesulfovibrio salexigens (strain ATCC 14822 / DSM 2638 / NCIMB 8403 / VKM B-1763) (Desulfovibrio salexigens)

Class: Amino-acid biosynthesis

Sub-pathway: (S)-tetrahydrodipicolinate from L-aspartate
Step 3 of 4: 4-hydroxy-tetrahydrodipicolinate synthase, gene dapA (Desal_1588), UniProt C6BSH4, EC 4.3.3.7
  L-aspartate 4-semialdehyde + pyruvate = (2S,4S)-4-hydroxy-2,3,4,5-tetrahydrodipicolinate + H2O + H(+) [RHEA:34171]
  Location: Cytoplasm
  Function: Catalyzes the condensation of (S)-aspartate-beta-semialdehyde [(S)-ASA] and pyruvate to 4-hydroxy-tetrahydrodipicolinate (HTPA).
  Evidence for the pathway: by sequence model
Step 4 of 4: 4-hydroxy-tetrahydrodipicolinate reductase, gene dapB (Desal_1837), UniProt C6BTW9, EC 1.17.1.8
  (S)-2,3,4,5-tetrahydrodipicolinate + NAD(+) + H2O = (2S,4S)-4-hydroxy-2,3,4,5-tetrahydrodipicolinate + NADH + H(+) [RHEA:35323]
  (S)-2,3,4,5-tetrahydrodipicolinate + NADP(+) + H2O = (2S,4S)-4-hydroxy-2,3,4,5-tetrahydrodipicolinate + NADPH + H(+) [RHEA:35331]
  Location: Cytoplasm
  Function: Catalyzes the conversion of 4-hydroxy-tetrahydrodipicolinate (HTPA) to tetrahydrodipicolinate.
  Evidence for the pathway: by sequence model

Sub-pathway: LL-2,6-diaminopimelate from (S)-tetrahydrodipicolinate (aminotransferase route)
Step 1 of 1: LL-diaminopimelate aminotransferase, gene dapL (Desal_1952), UniProt C6BUK3, EC 2.6.1.83
  (2S,6S)-2,6-diaminopimelate + 2-oxoglutarate = (S)-2,3,4,5-tetrahydrodipicolinate + L-glutamate + H2O + H(+) [RHEA:23988]
  Cofactors: pyridoxal 5'-phosphate
  Function: Involved in the synthesis of meso-diaminopimelate (m-DAP or DL-DAP), required for both lysine and peptidoglycan biosynthesis. Catalyzes the direct conversion of tetrahydrodipicolinate to LL-diaminopimelate.
  Evidence for the pathway: by sequence model
